A compound

Properties
Formula: C10H20O7P2
Exact mass: 314.0684
Mol weight: 314.21

Reactions
Dimethylallyl diphosphate + Isopentenyl diphosphate <=> Diphosphate + this compound (R01659, EC 2.5.1.142, 2.5.1.28)
this compound <=> beta-Phellandrene + Diphosphate (R09687, EC 4.2.3.51)
this compound + Isopentenyl diphosphate <=> Diphosphate + 2-cis,6-cis-Farnesyl diphosphate (R12638, EC 2.5.1.142, 2.5.1.92)
this compound + H2O <=> Nerol + Diphosphate (R12672, EC 3.1.7.13)

Classification
Lipids > PR  Prenol lipids > PR01 Isoprenoids > PR0102 C10 isoprenoids (monoterpenes) > PR010201 Acyclic monoterpenoids
Phytochemical compounds > Terpenoids > Monoterpenoids (C10) > Linear monoterpenes

The compound described above: Neryl diphosphate
KEGG compound C02569
Also called: Neryl pyrophosphate

Cross-references
CAS: 16751-02-3
PubChem: 5566
ChEBI: 16172
LIPIDMAPS: LMPR0102010002
NIKKAJI: J393.135H
